Mitochondrial pathway: Preprotein cleavage
Species: Mus musculus
Database: MitoCarta3.0 (Rath et al. 2021, PMID:33174596)
Parent terms: is a Protein import and sorting

Members (8):
- Immp1l (IMP1 inner mitochondrial membrane peptidase-like (S. cerevisiae)): (inner membrane)
- Uqcrc1 (ubiquinol-cytochrome c reductase core protein 1): (inner membrane)
- Pmpcb (peptidase (mitochondrial processing) beta): (matrix)
- Pmpca (peptidase (mitochondrial processing) alpha): (matrix)
- Xpnpep3 (X-prolyl aminopeptidase 3, mitochondrial): (matrix)
- Uqcrc2 (ubiquinol cytochrome c reductase core protein 2): (inner membrane)
- Immp2l (IMP2 inner mitochondrial membrane peptidase-like (S. cerevisiae)): (inner membrane)
- Mipep (mitochondrial intermediate peptidase): (matrix)
